A mathematical model

Compartments: compartment (size 1) NCIT:C94498

Species
- T: initial 1e+10; CL:0001063
- C: initial 2e+06; CL:0000910
- F_beta: initial 0; NCIT:C20455
- F_gamma: initial 0; UniProt Q14609
- M1: initial 0; GO:0042612
- M2: initial 0; GO:0042613

Reactions
1. Tumor_Growth: (nothing) => T
   rate = compartment * Function_for_Tumor_Growth(r, T, K)
   NCIT:C18081
2. Tumor_Elimination_CTL: T => (nothing)
   modifiers: M1, C (raises the rate), F_beta (lowers the rate)
   rate = compartment * Function_for_Tumor_Elimination_CTL(a_T, M1, e_T, C, T, h_T, a_T_beta, e_T_beta, F_beta)
   GO:0002419
3. CTL_Recruitment: (nothing) => C
   modifiers: M2 (raises the rate), T (raises the rate), F_beta (lowers the rate)
   rate = compartment * Function_for_CTL_Recruitment(a_C_M2, M2, T, e_C_M2, a_C_beta, e_C_beta, F_beta)
   GO:0035698
4. CTL_Death: C => (nothing)
   rate = compartment * mu_C * C
   GO:0008219
5. CTL_Infusion: (nothing) => C
   rate = compartment * Constant_flux__irreversible(S)
   NCIT:C15351
6. F_beta_Basal_Production: (nothing) => F_beta
   rate = compartment * Constant_flux__irreversible(g_beta)
   NCIT:C80450
7. F_beta_Tumor_Production: (nothing) => F_beta
   modifier: T (raises the rate)
   rate = compartment * Function_for_F_beta_Tumor_Production(a_T_beta, T)
   NCIT:C36662
8. F_beta_Degradation: F_beta => (nothing)
   rate = compartment * mu_beta * F_beta
9. F_gamma_CTL_Production: (nothing) => F_gamma
   modifier: C (raises the rate)
   rate = compartment * Function_for_F_gamma_CTL_Production(a_gamma_C, C)
   GO:0032609
10. F_gamma_Degradation: F_gamma => (nothing)
   rate = compartment * mu_gamma * F_gamma
11. M1_Receptor_Expression_Basal: (nothing) => M1
   rate = compartment * Constant_flux__irreversible(g_M1)
   NCIT:C80450
12. M1_Expression_Stimulated: (nothing) => M1
   rate = compartment * Constant_flux__irreversible(v)
   with v = 0.1
   NCIT:C80450
13. M1_Degradation: M1 => (nothing)
   rate = compartment * mu_M1 * M1
14. M2_Production: (nothing) => M2
   rate = compartment * Constant_flux__irreversible(v)
   with v = 0.1
   NCIT:C80450
15. M2_Degradation: M2 => (nothing)
   rate = compartment * mu_M2 * M2

Rules and equations
- T_e9 = T / 100000000
- S_3 = {ModelValue_28 / ModelValue_30 if {time - 120 * ceiling(time / 120) if time < 0 xor 120 < 0; otherwise time - 120 * floor(time / 120)} >= 0 and {time - 120 * ceiling(time / 120) if time < 0 xor 120 < 0; otherwise time - 120 * floor(time / 120)} <= ModelValue_30 and time > 2880 and time < 3240; otherwise 0}
- S_4 = {ModelValue_28 / ModelValue_30 if {time - 120 * ceiling(time / 120) if time < 0 xor 120 < 0; otherwise time - 120 * floor(time / 120)} >= 0 and {time - 120 * ceiling(time / 120) if time < 0 xor 120 < 0; otherwise time - 120 * floor(time / 120)} <= ModelValue_30 and time > 4320 and time < 4680; otherwise 0}
- C_e7 = C / 10000000
- S_5 = {ModelValue_28 / ModelValue_30 if {time - 120 * ceiling(time / 120) if time < 0 xor 120 < 0; otherwise time - 120 * floor(time / 120)} >= 0 and {time - 120 * ceiling(time / 120) if time < 0 xor 120 < 0; otherwise time - 120 * floor(time / 120)} <= ModelValue_30 and time > 5760 and time < 6120; otherwise 0}
- S_2 = {ModelValue_28 / ModelValue_30 if {time - 120 * ceiling(time / 120) if time < 0 xor 120 < 0; otherwise time - 120 * floor(time / 120)} >= 0 and {time - 120 * ceiling(time / 120) if time < 0 xor 120 < 0; otherwise time - 120 * floor(time / 120)} <= ModelValue_30 and time > 1440 and time < 1800; otherwise 0}
- S_1 = {S_dose / ModelValue_30 if {time - 120 * ceiling(time / 120) if time < 0 xor 120 < 0; otherwise time - 120 * floor(time / 120)} >= 0 and {time - 120 * ceiling(time / 120) if time < 0 xor 120 < 0; otherwise time - 120 * floor(time / 120)} <= ModelValue_30 and time < 360; otherwise 0}
- S = S_1 + S_2 + S_3 + S_4 + S_5

Functions
- Constant_flux__irreversible(v) = v
- Function_for_F_gamma_CTL_Production(a_gamma_C, C) = a_gamma_C * C
- Function_for_F_beta_Tumor_Production(a_B_T, T) = a_B_T * T
- Function_for_CTL_Recruitment(a_C_M2, M2, T, e_C_M2, a_C_beta, e_C_beta, F_beta) = a_C_M2 * M2 * T / (M2 * T + e_C_M2) * (a_C_beta + e_C_beta * (1 - a_C_beta) / (F_beta + e_C_beta))
- Function_for_Tumor_Elimination_CTL(a_T, M1, e_T, C, T, h_T, a_T_beta, e_T_beta, F_beta) = a_T * M1 / (M1 + e_T) * C * T / (h_T + T) * (a_T_beta + e_T_beta * (1 - a_T_beta) / (F_beta + e_T_beta))
- Function_for_Tumor_Growth(r, T, K) = r * T * (1 - T / K)

Parameters
r = 0.00035; K = 1e+11; a_T = 0.12; e_T = 50; a_T_beta = 0.69; e_T_beta = 10000; h_T = 5e+08; a_C_M2 = 4.8e-11; e_C_M2 = 1e+14; a_C_beta = 0.8; e_C_beta = 10000; mu_C = 0.007
g_beta = 63945; a_beta_T = 5.75e-06; mu_beta = 7; a_gamma_C = 0.000102; mu_gamma = 0.102; g_M1 = 1.44; a_M1_gamma = 2.88; e_M1_gamma = 338000; mu_M1 = 0.0144; a_M2_gamma = 8660; e_M2_gamma = 1420; a_M2_beta = 0.012
e_M2_beta = 100000; mu_M2 = 0.0144; S_dose = 3e+08; S_interval = 10; ModelValue_28 (Initial for S_dose) = 3e+08; ModelValue_30 (Initial for S_interval) = 10

Initial assignments
- ModelValue_28 = S_dose
- ModelValue_30 = S_interval

This is Kronik2008 - Improving alloreactive CTL immunotherapy for malignant gliomas using a simulation model of their interactive dynamics (BioModels BIOMD0000000808).

Publication: PMID 17823798
Annotated as: NCIT:C15351

This mathematical model describes interactions between glioma tumors and the immune system that may occur following direct intra-tumoral administration of ex-vivo activated alloreactive cytotoxic-T-lymphocytes (aCTLs) as part of adoptive immunotherapy. The model includes descriptions of aCTL, neoplastic cells, MHC class I and II molecules, TGF-beta and IFN-gamma.